The miR-203-mediated regulation network for skeletal muscle cell proliferation and differentiation
The transient expression of miR-203 and its inhibiting effects on skeletal muscle cell proliferation and differentiation. W Luo, et al. Cell Death Dis. 2014 Jul;5(7):e1347. PMC4123083, F8

Model of the miR-203-mediated regulation network for skeletal muscle cell proliferation and differentiation. miR-203 inhibits the mRNA and protein level of c-JUN and MEF2C, respectively. The inhibitory role of c-JUN in cell proliferation is p53 dependent. MEF2C is involved in many muscle-specific gene transcription networks, and MEF2C can interact with MAML1, Notch3 and the p38 MAPK pathway to promote muscle differentiation. The dashed lines represent possible regulatory roles of MEF2C and c-JUN based on previous studies

Text mining of the figure suggests these Homo sapiens genes: MAML1, MEF2C, NOTCH3, TP53
Text mining of the figure suggests these Mus musculus genes: Maml1, Mef2c, Notch3
